A drug

Properties
* Formula: C24H28N2O5. HCl
* Exact mass: 460.1765
* Mol weight: 460.95

Efficacy
* Antihypertensive, Angiotensin-converting enzyme inhibitor

Diseases
* Hypertension

Targets
* ACE (CD143)

Pathways of the targets
* Renin-angiotensin system (hsa04614)

Metabolism
* Enzyme: UGT

Class
* Cardiovascular agent
* DG01925  Renin-angiotensin system inhibitor
* DG01501  Angiotensin-converting enzyme inhibitor
* DG03231  Antihypertensive
* DG01501  Angiotensin-converting enzyme inhibitor
* Metabolizing enzyme substrate
* DG02924  UGT substrate

Name of this drug: Benazepril hydrochloride (JAN/USP)
KEGG drug D00620
Also called: Lotensin (TN)

Products
* BENAZEPRIL HYDROCHLORIDE (A-S Medication Solutions), BENAZEPRIL HYDROCHLORIDE (A-S Medication Solutions), BENAZEPRIL HYDROCHLORIDE (A-S Medication Solutions), BENAZEPRIL HYDROCHLORIDE (A-S Medication Solutions), BENAZEPRIL HYDROCHLORIDE (A-S Medication Solutions), BENAZEPRIL HYDROCHLORIDE (A-S Medication Solutions), BENAZEPRIL HYDROCHLORIDE (Amneal Pharmaceuticals LLC), BENAZEPRIL HYDROCHLORIDE (Amneal Pharmaceuticals of New York LLC), BENAZEPRIL HYDROCHLORIDE (Aurobindo Pharma Limited), BENAZEPRIL HYDROCHLORIDE (Aurobindo Pharma Limited), BENAZEPRIL HYDROCHLORIDE (AvPAK), BENAZEPRIL HYDROCHLORIDE (Bryant Ranch Prepack), BENAZEPRIL HYDROCHLORIDE (Bryant Ranch Prepack), BENAZEPRIL HYDROCHLORIDE (Bryant Ranch Prepack), BENAZEPRIL HYDROCHLORIDE (Bryant Ranch Prepack), BENAZEPRIL HYDROCHLORIDE (Bryant Ranch Prepack), BENAZEPRIL HYDROCHLORIDE (Bryant Ranch Prepack), BENAZEPRIL HYDROCHLORIDE (Bryant Ranch Prepack), BENAZEPRIL HYDROCHLORIDE (Cardinal Health 107), BENAZEPRIL HYDROCHLORIDE (Chartwell RX), BENAZEPRIL HYDROCHLORIDE (DIRECT RX), BENAZEPRIL HYDROCHLORIDE (Golden State Medical Supply), BENAZEPRIL HYDROCHLORIDE (Heritage Pharmaceuticals Inc. d/b/a Avet Pharmaceuticals), BENAZEPRIL HYDROCHLORIDE (Northwind Health Company), BENAZEPRIL HYDROCHLORIDE (Northwind Health Company), BENAZEPRIL HYDROCHLORIDE (Northwind Health Company), BENAZEPRIL HYDROCHLORIDE (Northwind Health Company), BENAZEPRIL HYDROCHLORIDE (Northwind Health Company), BENAZEPRIL HYDROCHLORIDE (NuCare Pharmaceuticals), BENAZEPRIL HYDROCHLORIDE (NuCare Pharmaceuticals), BENAZEPRIL HYDROCHLORIDE (NuCare Pharmaceuticals), BENAZEPRIL HYDROCHLORIDE (NuCare Pharmaceuticals), BENAZEPRIL HYDROCHLORIDE (NuCare Pharmaceuticals), BENAZEPRIL HYDROCHLORIDE (NuCare Pharmaceuticals), BENAZEPRIL HYDROCHLORIDE (NuCare Pharmaceuticals), BENAZEPRIL HYDROCHLORIDE (NuCare Pharmaceuticals), BENAZEPRIL HYDROCHLORIDE (NuCare Pharmaceuticals), BENAZEPRIL HYDROCHLORIDE (PD-Rx Pharmaceuticals), BENAZEPRIL HYDROCHLORIDE (PD-Rx Pharmaceuticals), BENAZEPRIL HYDROCHLORIDE (PD-Rx Pharmaceuticals), BENAZEPRIL HYDROCHLORIDE (Preferred Pharmaceuticals), BENAZEPRIL HYDROCHLORIDE (Preferred Pharmaceuticals), BENAZEPRIL HYDROCHLORIDE (Preferred Pharmaceuticals), BENAZEPRIL HYDROCHLORIDE (Preferred Pharmaceuticals), BENAZEPRIL HYDROCHLORIDE (Preferred Pharmaceuticlas), BENAZEPRIL HYDROCHLORIDE (Proficient Rx LP), BENAZEPRIL HYDROCHLORIDE (Proficient Rx LP), BENAZEPRIL HYDROCHLORIDE (Proficient Rx LP), BENAZEPRIL HYDROCHLORIDE (Proficient Rx LP), BENAZEPRIL HYDROCHLORIDE (Proficient Rx LP), BENAZEPRIL HYDROCHLORIDE (REMEDYREPACK), BENAZEPRIL HYDROCHLORIDE (Solco healthcare U.S.), BENAZEPRIL HYDROCHLORIDE (St. Mary's Medical Park Pharmacy), BENAZEPRIL HYDROCHLORIDE (St. Mary's Medical Park Pharmacy)

Classification
* Anatomical Therapeutic Chemical (ATC) classification > C CARDIOVASCULAR SYSTEM > C09 AGENTS ACTING ON THE RENIN-ANGIOTENSIN SYSTEM > C09A ACE INHIBITORS, PLAIN > C09AA ACE inhibitors, plain > C09AA07 Benazepril
* USP drug classification > Cardiovascular Agents > Angiotensin-converting Enzyme (ACE) Inhibitors > Benazepril
* Drug groups > Cardiovascular agent > DG01925  Renin-angiotensin system inhibitor > DG01501  Angiotensin-converting enzyme inhibitor > DG00339  Benazepril
* Drug groups > Cardiovascular agent > DG03231  Antihypertensive > DG01501  Angiotensin-converting enzyme inhibitor > DG00339  Benazepril
* Drug groups > Metabolizing enzyme substrate > DG02924  UGT substrate > DG00339  Benazepril
* Drug classes > Cardiovascular agent > DG01501  Angiotensin-converting enzyme inhibitor
* Drug classes > Cardiovascular agent > DG03231  Antihypertensive
* Target-based classification of drugs > Peptidases and inhibitors > Metallo peptidases > Family M2 > ACE (CD143)
* Drug metabolizing enzymes and transporters [br08309.html] > Drug metabolizing enzymes

Comment
* Active form of prodrug: Benazeprilat
* Same as: C07701
* ATC code: C09AA07
* Chemical structure group: DG00339
* Product (DG00339): D00620<US>
* Product (mixture): D10279<US> D11069<US>

Cross-references
* CAS: 86541-74-4
* PubChem: 7847686
* ChEBI: 3012
* LigandBox: D00620
* NIKKAJI: J550.745F
